Organism: Homo sapiens
Source: OmniPath curated transcription factor targets

Targets, with the resources that list them (2):
- TPO (thyroid peroxidase): ARACNe-GTEx, CollecTRI, DoRothEA, ExTRI, NTNU.Curated, SIGNOR, TRRUST; PMID 10329730, 17709379, 20094846, 27347897, 7818505, 8264661, 8602863, 9287345
- MSX1 (msh homeobox 1): CollecTRI, DoRothEA, SIGNOR, TRRUST; PMID 21177256

Transcription factor: FOXE1 (forkhead box E1)
